Pathway figure: Regulation of ATP-Gated P2X Channels: From Redox Signaling to Interactions with Other Proteins
Paper: Regulation of ATP-Gated P2X Channels: From Redox Signaling to Interactions with Other Proteins. Stanko S. Stojilkovic, et al. Antioxid Redox Signal. 2014 Aug 20;21(6):953-970. PMC4116155, FIG. 2.
Candidate Homo sapiens genes, from OCR of the figure and alias matching: MAPK3, MAPK1, MAPK11, MAPK13, MAP3K5, NCF1, CYBB, MAPK12, MAPK14, CYBA, MAPK8

Caption: Schematic representation of P2X7R-mediated ROS production by NADPH oxidase. Activation of the P2X7R can promote ROS production by NADPH oxidases, a cell membrane complex consisting of several subunits. On assembly of these subunits in the membrane, this enzyme via its NOX2 (gp91phox) catalytic subunit generates a burst of ROS and activation of ASK1-p38 pathway. Activated P2X7Rs trigger NADPH oxidase activity by the translocation of NOX2 to plasma membrane, which is a critical step in the activation of the NADPH oxidase. This represents the major pathway for P2X7R-induced ROS formation. Calcium influx through P2X7R pore and mitochondrial overload could also mediate ROS production. Calcium can also stimulate NO synthase to generate NO, which enhances ROS production by mitochondria. It also appears that P2X7R activates ERK1/2/JNK1 pathways. These pathways trigger activation of various caspases, leading to changes in cellular functions. The best-characterized signaling downstream event of P2X7R activation is mediating the processing and release of IL-1β and IL-18. The P2X7R-induced and caspase-mediated cell apoptosis is also well established. ROS, reactive oxygen species; IL, interleukin.
